Reaction: 4a-Hydroxytetrahydrobiopterin (MNXM1093208) + L-tyrosine (MNXM76) = 5,6,7,8-tetrahydrobiopterin (MNXM1364258) + O2 (MNXM735438) + L-phenylalanine (MNXM741664)
Not balanced or not checked.
Compounds:
- 4a-Hydroxytetrahydrobiopterin (MNXM1093208; biggM:hthbp)
- L-tyrosine (MNXM76; chebi:58315), C9H11NO3, charge 0, SMILES [NH3+][C@@H](CC1=CC=C(O)C=C1)C(=O)[O-]
- 5,6,7,8-tetrahydrobiopterin (MNXM1364258; chebi:15372), C9H15N5O3, charge 0, SMILES CC(O)C(O)C1CNC2=C(N1)C(=O)NC(N)=N2
- O2 (MNXM735438; chebi:15379), O2, charge 0, SMILES O=O
- L-phenylalanine (MNXM741664; chebi:58095), C9H11NO2, charge 0, SMILES [NH3+][C@@H](CC1=CC=CC=C1)C(=O)[O-]

The same reaction in each source database:
- BiGG: L-Tyrosine + 4a-Hydroxytetrahydrobiopterin = O2 O2 + L-Phenylalanine + Tetrahydrobiopterin

Names: Phenylalanine hydroxylase

Source identifiers: BiGG PHEH_c
MetaNetX MNXR160645
